Kinetic measurements of one enzymatic reaction
Agkistrodon rhodostoma: L-amino-acid oxidase (EC 1.4.3.2).
  - forward direction; rate law Michaelis-Menten; pH 8.5, 25 °C; kcat 1.46 s^-1, kcat/Km(L-alpha-Aminobutyrate) 291.1 M^-1 s^-1, Km(L-alpha-Aminobutyrate) 0.005 M, concentration(unknown compound) 0.002 to 0.007 mg/ml
Naja kaouthia: L-amino-acid oxidase (EC 1.4.3.2), P0C2D4. Source: Purification and properties of the L-amino acid oxidase from monocellate cobra (Naja naja kaouthia) venom (PMID 1612186).
  - forward direction; tissue venom; rate law Michaelis-Menten; pH 8.5, 25 °C; kcat/Km(L-alpha-Aminobutyrate) 724.8 M^-1 s^-1, Km(L-alpha-Aminobutyrate) 0.0129 M, concentration(unknown compound) 0.0024 mg/ml, kcat 9.35 s^-1
Ophiophagus hannah: L-amino-acid oxidase (EC 1.4.3.2).
  - forward direction; rate law Michaelis-Menten; pH 8.5, 25 °C; kcat 56 s^-1, kcat/Km(L-alpha-Aminobutyrate) 1.4e+04 M^-1 s^-1, concentration(unknown compound) 0.005 mg/ml, Km(L-alpha-Aminobutyrate) 0.004 M

Reaction: H2O + O2 + L-alpha-Aminobutyrate <-> NH3 + H2O2 + 2-Oxobutyrate (SABIO-RK)